NCSTN: innate immunity interactions
Curated in InnateDB. Organism: Homo sapiens.

PAR2 physically associates with TMED2, NCSTN (complex assembly). experimental knowledge based, PMID 24914212